Pathway figure: Alternative pathway of the complement system
Paper: The role of properdin in complement-mediated renal diseases: a new player in complement-inhibiting therapy?. Marloes A. H. M. Michels, et al. Pediatr Nephrol. 2019;34(8):1349-1367. PMC6579773, F2
Candidate Homo sapiens genes, from OCR of the figure and alias matching: C3, C5, C6

Caption: The alternative pathway of the complement system. Activation of the complement system can be achieved via three pathways—the classical, lectin, and alternative pathways—depending on the trigger that is recognized. The proteolytic enzyme cascades of these three pathways converge at the central event of complement activation, which is the cleavage of C3 into C3a and C3b by C3 convertases. The classical and lectin pathways are activated using pattern recognition molecules that initiate formation of the C3 convertase C4bC2a. The alternative pathway is continuously activated at a low rate by a mechanism called “tick-over.” The spontaneous hydrolysis of C3 generates the active C3(H2O) fragment which can form an initial fluid-phase C3 convertase upon association with factor B (FB) that is subsequently activated by factor D (FD) into Bb. Under normal conditions, this convertase generates small amounts of activated C3 fragments. C3a is released as an anaphylatoxin to mediate inflammation, for instance by attracting leucocytes. C3b is an opsonin; it binds to molecular or cellular target surfaces and marks them for phagocytosis. C3b can also act as a platform for formation of new C3 convertases which are effectively stabilized by properdin (P). The alternative pathway may also be initiated by properdin as this molecule recognizes target surfaces and subsequently recruits C3b and FB to form stabilized C3 convertases. Alternative pathway C3 convertases are important amplifiers of the complement reaction by converting many C3 molecules into C3b which in turn support new C3 convertase formation. Furthermore, C3b can attach to preformed C3 convertase complexes to form C5 convertases that convert C5 into C5a (an anaphylatoxin similar to C3a) and C5b to initiate terminal pathway activity. The C5b activation fragment recruits a series of other complement components, i.e., C6, C7, C8, and multiple C9 molecules, to form the membrane attack complex (MAC; C5b-9). This protein complex forms a pore that disrupts the membrane integrity and thereby can cause osmotic lysis of susceptible bacteria and cells. In sublytic amounts, MAC causes cell damage by activating still not well-understood (pro-inflammatory) signaling pathways
